naphthoresorcinol
Danio rerio, Comparative Toxicogenomics Database, MeSH C027029

Naphthoresorcinol results in increased expression of protein:
- cyp1a (PMID 23684558)

Effects on cell and tissue processes:
- [naphthoresorcinol affects larval behavior] which affects chemosensory behavior (PMID 29094189)
- naphthoresorcinol affects larval behavior (PMID 29094189)
- [naphthoresorcinol affects larval behavior] which affects optomotor response (PMID 29094189)
